Regulon: SCO4836 regulon
Species: Streptomyces coelicolor A3(2)
Database: RegPrecise 3
Biological process: Metabolite transport
Regulator family: GntR/MocR
Regulator locus tag: SCO4836, SCO1289
Regulog: SCO4836 - Streptomycetaceae
Regulator type: Transcription factor
Size: 3 genes in 2 operons
Method: comparative genomics reconstruction; positions are relative to the first gene's start codon

Regulated operons:
Operon pcaC2-pcaC2
  Site: AGAGTGGCCCAG-(12)-GAAATGGACCAT at -70 (score 8.7)
  pcaC2 (SCO4835): 4-carboxymuconolactone decarboxylase domain/alkylhydroperoxidase AhpD family core domain protein
  pcaC2 (SCO4834): 4-carboxymuconolactone decarboxylase domain/alkylhydroperoxidase AhpD family core domain protein
Operon PF00892
  Site: GGATTGGTCCCC-(12)-GAAGTGGACCCC at -70 (score 8.1)
  PF00892 (SCO7394): Permeases of the drug/metabolite transporter (DMT) superfamily
